Amfr-INSIG1-Vcp complex
Organism: Cricetulus griseus
Source: CORUM 5.0

Subunits:
1. Amfr
2. INSIG1
3. Vcp